TIRAP (Homo sapiens): relations recorded in PhosphoSitePlus

TIRAP has its phosphorylation controlled by BTK [PMID 16439361, 18070880, 24840642, 35379857]; PRKCD [PMID 16439361, 18070880, 24840642, 35379857].
TIRAP has its state changed by BTK [PMID 12724322, 12810683, 16415872, 16439361, 17161867, 18070880 and 3 more].